ANKRD13C-DT (HERV-H LTR-associating 3)
Signalling relations curated in SPIKE. Organism: Homo sapiens.

- Interacts with: NMI (IP) [PMID 16189514]